AMP-activated protein kinase gamma subunit (gene PRKAG3, UniProt Q4G3U3, BMDBP00916)

Organism: Bos taurus
Type: enzyme
General function: Involved in kinase activity

Associated metabolites
D-Glucose